Isopentenyl diphosphate biosynthesis via DXP pathway in Burkholderia mallei (strain NCTC 10247)

Class: Isoprenoid biosynthesis

Sub-pathway: isopentenyl diphosphate from 1-deoxy-D-xylulose 5-phosphate
Step 1 of 6: 1-deoxy-D-xylulose 5-phosphate reductoisomerase, gene dxr (BMA10247_1322), UniProt A3MKT7, EC 1.1.1.267
  1-deoxy-D-xylulose 5-phosphate + NADPH + H(+) => 2-C-methyl-D-erythritol 4-phosphate + NADP(+) [RHEA:13717]
  Cofactors: Mg(2+), Mn(2+)
  Evidence for the pathway: by sequence model
Step 2 of 6: 2-C-methyl-D-erythritol 4-phosphate cytidylyltransferase, gene ispD (BMA10247_1259), UniProt A3MKM4, EC 2.7.7.60
  2-C-methyl-D-erythritol 4-phosphate + CTP + H(+) = 4-CDP-2-C-methyl-D-erythritol + diphosphate [RHEA:13429]
  Function: Catalyzes the formation of 4-diphosphocytidyl-2-C-methyl-D-erythritol from CTP and 2-C-methyl-D-erythritol 4-phosphate (MEP).
  Evidence for the pathway: by sequence model
Step 3 of 6: 4-diphosphocytidyl-2-C-methyl-D-erythritol kinase, gene ispE (BMA10247_2932), UniProt A3MQB6, EC 2.7.1.148
  4-CDP-2-C-methyl-D-erythritol + ATP = 4-CDP-2-C-methyl-D-erythritol 2-phosphate + ADP + H(+) [RHEA:18437]
  Evidence for the pathway: by sequence model
Step 4 of 6: 2-C-methyl-D-erythritol 2,4-cyclodiphosphate synthase, gene ispF (BMA10247_1258), UniProt A3MKM3, EC 4.6.1.12
  4-CDP-2-C-methyl-D-erythritol 2-phosphate = 2-C-methyl-D-erythritol 2,4-cyclic diphosphate + CMP [RHEA:23864]
  Cofactors: a divalent metal cation
  Evidence for the pathway: by sequence model
Step 5 of 6: 4-hydroxy-3-methylbut-2-en-1-yl diphosphate synthase (flavodoxin), gene ispG (BMA10247_1107), UniProt A3MK75, EC 1.17.7.3
  (2E)-4-hydroxy-3-methylbut-2-enyl diphosphate + oxidized [flavodoxin] + H2O + 2 H(+) = 2-C-methyl-D-erythritol 2,4-cyclic diphosphate + reduced [flavodoxin] [RHEA:43604]
  Cofactors: [4Fe-4S] cluster
  Function: Converts 2C-methyl-D-erythritol 2,4-cyclodiphosphate (ME-2,4cPP) into 1-hydroxy-2-methyl-2-(E)-butenyl 4-diphosphate.
  Evidence for the pathway: by sequence model
